Ceramide synthase inhibition leading to neural tube defects
Adverse outcome pathway 449, AOP-Wiki. Short name: CerS leads to NTDs

Abstract:
Defects in neural tube formation during early embryogenesis are congenital malformations that may lead to morbidity or lethality (Finnell et al., 2021; Isaković et al., 2022). The etiology of neural tube defects (NTDs) is not fully understood, but many studies highlight the role of environmental factors, in addition to genetic risks (Finnell et al., 2021; Isaković et al., 2022). Higher incidence of NTDs was observed in regions where higher frequency of fumonisin FB1 in maize was also reported (Hendricks, 1999; Marasas et al., 2004; Moore et al., 1997). This circumstantial evidence suggests possible associations between FB1 exposure and NTDs, that are further supported by a case-control study in human and several animal studies (Gelineau-Van Waes et al., 2005; Marasas et al., 2004; Missmer et al., 2006; Voss et al., 2014). FB1 is a well established inhibitor of the ceramide synthase (CerS) (Wang et al., 1991), a central enzyme in sphingolipid metabolism. This AOP has therefore been developped to depict the key events leading from CerS inhibition and perturbations in sphingolipid metabolism to NTDs (van den Brand et al., 2022). It is largely based on the mode of action description in the EFSA Scientific opinion on fumonisins (EFSA et al., 2018) and proposes two routes. The first route involves effects on folate uptake - the role of folate in preventing NTDs is known and very well supported by many studies (Wahbeh and Manyama, 2021). The other route involves the inhibition of histone deacethylase (HDAC) - the key events leading from HDAC inhibition to NTDs are described in the AOP 275.

Events in order:
1. Molecular initiating event: Inhibition of Ceramide Synthase [molecular level]
2. Key event: Reduced complex sphingolipids [cellular level]
3. Key event: Increased sphingolipid-1-phosphate [cellular level]
4. Key event: Affected folate transporter [cellular level]
5. Key event: Histone deacetylase inhibition [molecular level]
6. Key event: decreased folate uptake [cellular level]
7. Adverse outcome: Neural tube defects [tissue level]

Causal links:
- Inhibition of Ceramide Synthase leads to Reduced complex sphingolipids (adjacent, evidence high)
- Inhibition of Ceramide Synthase leads to Increased sphingolipid-1-phosphate (adjacent)
- Reduced complex sphingolipids leads to Affected folate transporter (adjacent, evidence moderate)
- Increased sphingolipid-1-phosphate leads to Histone deacetylase inhibition (adjacent)
- Affected folate transporter leads to decreased folate uptake (adjacent)
- Histone deacetylase inhibition leads to Neural tube defects (non-adjacent)
- decreased folate uptake leads to Neural tube defects (non-adjacent, evidence high)

Prototypical stressors: Fumonisin B1 (CAS 116355-83-0)

Essentiality of the key events:
Type | Title | Essentiality | Evidence
MIE | Inhibition of ceramide synthases (Cers) | |
KE | Reduced complex sphingolipids | Moderate | Ganglioside supplementation rescues FB1-induced decrease in folate concentrations and increased incidence of exencephaly, in one mouse strain (LM/Bc).
KE | Increase sphingolipid-1-phosphatase | |
KE | Affected folate transporter Folbp1 | |
KE | Inhibition of histone deacetylase (HDAC) | |
KE | Decreased folate uptake | Moderate | Folate supplementation partially rescues FB1-induced NTDs in mice (Gelineau-van Waes, 2005) and mouse embryo culture, but not at the lowest FB1 dose (2uM) (Sadler, 2002)